Microplastics
organism not stated, Comparative Toxicogenomics Database, MeSH D000080545

Interactions in context:
- [Microplastics results in increased abundance of Polystyrenes analog] which results in increased expression of CTNNB1 mRNA (PMID 39053876)
- [Microplastics results in increased abundance of Polystyrenes] which results in increased expression of CTNNB1 mRNA (PMID 39053876)
- [Microplastics results in increased abundance of Polystyrenes analog] which results in increased expression of FN1 mRNA (PMID 39053876)
- [Microplastics results in increased abundance of Polystyrenes analog] which results in increased expression of MMP7 mRNA (PMID 39053876)
- [Microplastics results in increased abundance of Polystyrenes] which results in increased expression of MMP7 mRNA (PMID 39053876)
- [Microplastics results in increased abundance of Polystyrenes analog] which results in increased expression of SNAI1 mRNA (PMID 39053876)
- [Microplastics results in increased abundance of Polystyrenes] which results in increased expression of SNAI1 mRNA (PMID 39053876)
